A biochemical reaction

## Equation
Ammelide + H2O <=> Cyanuric acid + Ammonia

## Compounds
  H2O (C00001, H2O)
  Ammonia (C00014, NH3)
  Cyanuric acid (C06554, C3H3N3O3)
  Ammelide (C08734, C3H4N4O2)

## Substrate-product pairs
  Cyanuric acid / Ammelide (RC01427)

## Pathways
  Atrazine degradation (map00791)
  Microbial metabolism in diverse environments (map01120)

This reaction is N-isopropylammelide isopropylaminohydrolase.
KEGG reaction R06967

## Enzymes
  3.5.99.5 2-aminomuconate deaminase (EC 3.5.4.42)

## Orthologs
  N-isopropylammelide isopropylaminohydrolase (atzC, K08710)
